Arrb2 (MGI:MGI:99474)
GO-CAM causal activity model. Organism: Mus musculus.

Annotated activities:
- Arrb2 acts causally upstream of or within regulation of G protein-coupled receptor signaling pathway [mutant phenotype: PMID 10617462]
- Arrb2 acts causally upstream of or within regulation of protein phosphorylation [direct assay: PMID 15218143]
Other statements:
- Arrb2 (located in intracellular anatomical structure) [direct assay: PMID 11171997]